Regulon: XltR regulon
Organism: Shewanella halifaxensis HAW-EB4
Source: RegPrecise 3
Regulator type: Transcription factor
Regulation mode: repressor
Size: 6 genes in 2 operons
Method: comparative genomics reconstruction; positions are relative to the first gene's start codon
Biological process: Xylitol utilization
Effector: Xylitol
Regulator family: LacI
Regulator locus tag: Shal_2007
Regulog: XltR - Shewanellaceae

Regulated operons:
Operon xltF-xylB-xltA-xltB-xltC
  Sites: AAATGTTATCGATGTCATTT at -206 (score 6.3); TAATGACATCGATAACATAA at -42 (score 6)
  xltF (Shal_2008): Xylitol dehydrogenase (EC 1.1.1.9)
  xylB (Shal_2009): Xylulose kinase (EC 2.7.1.17)
  xltA (Shal_2010): Xylitol ABC transporter, ATP-binding component
  xltB (Shal_2011): Xylitol ABC transporter, permease component
  xltC (Shal_2012): Xylitol ABC transporter, periplasmic substrate-binding protein
Operon xltR
  Sites: TTATGTTATCGATGTCATTA at -312 (score 6); AAATGACATCGATAACATTT at -148 (score 6.3)
  xltR (Shal_2007): Transcriptional regulator of xylitol utilization, LacI family
